Reactions of EC class 1.20.2 outside named pathways (BKMS-react)

- arsenate reductase (cytochrome c) (EC 1.20.2.1): Arsenite + H2O + 2 Ferricytochrome c <=> Arsenate ion + 2 Ferrocytochrome c + 2 H+
   note: natural substrates, protein
   ids: 
- arsenate reductase (cytochrome c) (EC 1.20.2.1): arsenite + H2O + 2 oxidized cytochrome c = arsenate + 2 reduced cytochrome c + 2 H+
   note: natural substrates, generic, protein
   ids: BRENDA BR49805
- arsenate reductase (cytochrome c) (EC 1.20.2.1): arsenite + cytochrome c552 + H2O = arsenate + reduced cytochrome c552
   note: natural substrates
   ids: BRENDA BS415596
- arsenate reductase (cytochrome c) (EC 1.20.2.1): arsenite + cytochrome c-551 = arsenate + reduced cytochrome c-551
   note: natural substrates
   ids: BRENDA BS375059
- arsenate reductase (cytochrome c) (EC 1.20.2.1): arsenite + cytochrome c + H2O = arsenate + reduced cytochrome c
   note: natural substrates, protein
   ids: BRENDA BS375058